Caption: The Wnt signalling pathway. Wnt signalling leads to the prevention of β-Catenin. The destruction complex composed of APC, GSK, Axin and CKI carries out the destruction of β Catenin. Wnt signalling leads to the destabilisation of the destruction complex and the sequestering of certain components of the complex.
Paper: Colorectal Cancer Genetics, Incidence and Risk Factors: In Search for Targeted Therapies. Rodney Hull, et al. Cancer Manag Res. 2020;12:9869-9882. PMC7553623, Figure 1
Pathway figure: Wnt signalling pathway
